A biosynthetic gene cluster
Organism: Burkholderia thailandensis E264 (NCBI taxon 271848)
Biosynthetic class: NRPS, Type I; PKS, Type I
Locus: CP000085.1, positions 1950416-2036975. Evidence linking the locus to the compound: Knock-out studies; Gene expression correlated with compound production
Annotation: completeness complete, quality questionable.

Genes, in cluster order
- BTH_II1663 (ABC36202.1; 1170 aa, - strand): pyruvate ferredoxin/flavodoxin oxidoreductase family protein
- thaQ (BTH_II1664, ABC34599.1; 2082 aa, - strand): polyketide synthase, putative. role: scaffold biosynthesis (shown by knock-out); domain order cMT - PP-binding - PKS_KS(Trans-AT-KS) - PKS_DHt - oMT - ACP
- BTH_II1665 (ABC33986.1; 4649 aa, - strand): polyketide synthase, putative. predicted role: biosynthetic; domain order PKS_KS(Trans-AT-KS) - Trans-AT_docking - PKS_DH2 - PKS_KR - PKS_PP - PKS_KS(Trans-AT-KS) - Trans-AT_docking - PKS_DH2 - PKS_KR - cMT - PKS_PP - PKS_KS(Trans-AT-KS) - Trans-AT_docking
- BTH_II1666 (ABC34675.1; 5566 aa, - strand): polyketide synthase, putative. predicted role: biosynthetic; domain order PKS_DH - PKS_PP - PKS_KS(Trans-AT-KS) - PP-binding - Trans-AT_docking - PKS_PP - PKS_KS(Trans-AT-KS) - Trans-AT_docking - PKS_KR - PKS_PP - PKS_KS(Trans-AT-KS) - Trans-AT_docking - PKS_DH2 - PKS_KR - PKS_PP - PKS_KS(Trans-AT-KS) - Trans-AT_docking - ACP_beta - ACP_beta
- BTH_II1667 (ABC34176.1; 1901 aa, - strand): polyketide synthase, putative. predicted role: biosynthetic; domain order PKS_KS(Trans-AT-KS) - Trans-AT_docking - PKS_KR - ACP - PKS_KS(Trans-AT-KS)
- BTH_II1668 (ABC35867.1; 248 aa, - strand): polyketide biosynthesis enoyl-CoA hydratase. predicted role: biosynthetic, additional; domain order ECH
- BTH_II1669 (ABC35267.1; 266 aa, - strand): polyketide biosynthesis enoyl-CoA hydratase. predicted role: biosynthetic, additional; domain order ECH
- BTH_II1670 (ABC34601.1; 418 aa, - strand): polyketide biosynthesis protein. predicted role: biosynthetic, additional
- BTH_II1671 (ABC34518.1; 417 aa, - strand): polyketide beta-ketoacyl synthase, putative. predicted role: biosynthetic; domain order PKS_KS(Trans-AT-KS)
- BTH_II1672 (ABC35804.1; 82 aa, - strand): acyl carier protein-related protein. predicted role: biosynthetic, additional; domain order PP-binding
- BTH_II1673 (ABC35522.1; 3925 aa, - strand): thiotemplate mechanism natural product synthetase. predicted role: biosynthetic; domain order Condensation_LCL - AMP-binding - PP-binding - PKS_KS(Trans-AT-KS) - Trans-AT_docking - PKS_DH2 - PKS_KR - PKS_PP - PKS_KS(Trans-AT-KS) - Trans-AT_docking - ACP_beta - ACP_beta
- BTH_II1674 (ABC34832.1; 5628 aa, - strand): polyketide synthase. predicted role: biosynthetic; domain order PKS_KS(Trans-AT-KS) - PKS_KR - PKS_PP - PKS_KS(Trans-AT-KS) - PKS_DH2 - PKS_KR - PP-binding - PKS_PP - PKS_KS(Trans-AT-KS) - Trans-AT_docking - PKS_DH2 - PKS_KR - cMT - ACP_beta - PKS_KS(Trans-AT-KS) - PP-binding
- thaF (BTH_II1675, ABC34740.1; 1154 aa, - strand): trans acyltransferase (AT-AT-ER). role: scaffold biosynthesis (shown by knock-out); domain order PKS_AT - PKS_AT
- BTH_II1676 (ABC34917.1; 265 aa, - strand): 4-phosphopantetheinyl transferase family protein. predicted role: biosynthetic, additional; domain order ACPS
- BTH_II1677 (ABC35757.1; 84 aa, + strand): phenolpthiocerol synthesis type-i polyketide synthase ppsa. predicted role: biosynthetic, additional; domain order ACP
- BTH_II1678 (ABC35295.1; 253 aa, - strand): Ser/Thr protein phosphatase family
- accA-2 (BTH_II1679, ABC35022.1; 322 aa, - strand): acetyl-CoA carboxylase, carboxyl transferase, alpha subunit. predicted role: biosynthetic, additional; EC 6.4.1.2
- BTH_II1680 (ABC34496.1; 183 aa, - strand): hypothetical protein
- thaA (BTH_II1681, ABC34138.1; 238 aa, - strand): autoinducer-binding transcriptional regulator, LuxR family, putative. role: regulation (shown by knock-out; other in vivo study)

Assembly line
Module 1 on BTH_II1674 (PKS trans at): ketosynthase - ketoreductase (stereochemistry B) - ACP
Module 2 on BTH_II1674 (PKS trans at): ketosynthase - ketoreductase (stereochemistry A) - dehydratase - ACP
Module 3 on BTH_II1674 (PKS trans at): ketosynthase - ketoreductase (stereochemistry A) - dehydratase - methyltransferase - ACP
Module 4 on BTH_II1673 (NRPS type1): condensation (LCL) - adenylation selecting D-alanine [Sequence-based prediction]
Module 5 on BTH_II1673 (PKS trans at): ketosynthase - ketoreductase (stereochemistry A) - dehydratase
Module 6 on BTH_II1673 (PKS trans at): ketosynthase - ACP
Module 7 on BTH_II1667 (PKS trans at): ketosynthase - ketoreductase (stereochemistry B) - dehydratase - ACP
Module 8 on BTH_II1667 (PKS trans at): ketosynthase
Module 9 on BTH_II1667 (PKS trans at): ketosynthase - ketoreductase (stereochemistry A) - ACP
Module 10 on BTH_II1666 (PKS trans at): ketosynthase - ketoreductase (stereochemistry A) - dehydratase - ACP
Module 11 on BTH_II1666 (PKS trans at): ketosynthase - ACP
Module 12 on BTH_II1665 (PKS trans at): ketosynthase - ketoreductase (stereochemistry A) - dehydratase - ACP
Module 13 on BTH_II1665 (PKS trans at): ketosynthase - ketoreductase (stereochemistry A) - dehydratase - methyltransferase - ACP
Module 14 on thaQ (PKS trans at): ketosynthase - methyltransferase - ACP

References: PMID 18223641, PMID 20853892, PMID 22517609

This cluster makes thailandamide, thailandamide lactone (MIBiG BGC0000186).

Compounds
- thailandamide: C43H59NO8, 717.4241 Da; SMILES COC(C(C)C(O)=O)C(\C)=C\C=C\C=C(/C)\C=C\CC(O)CC(=O)\C=C\C=C(/C)\C=C\C(C)NC(=O)C(C)C\C=C\CC(O)CC1=CC=C(O)C=C1; database ids npatlas:NPA08975
- thailandamide lactone: C43H55NO8, 713.3928 Da; SMILES CO[C@H]1[C@@H](C)C(=O)O[C@@]1(C)\C=C\C=C\C(\C)=C\C=C\C(\O)=C\C(=O)\C=C\C=C(/C)\C=C\C(C)NC(=O)C(C)C\C=C\CC(O)CC1=CC=C(O)C=C1; bioactivity: cytotoxic; database ids npatlas:NPA0586